Organism: Homo sapiens
EC: 2.4.1.41
Location: Golgi apparatus membrane; Single-pass type II membrane protein
General function: Involved in metal ion binding
Specific function: Catalyzes the initial reaction in O-linked oligosaccharide biosynthesis, the transfer of an N-acetyl-D-galactosamine residue to a serine or threonine residue on the protein receptor (By similarity).
Domains: Glycos_transf_2 (PF00535), Ricin_B_lectin (PF00652)

Reactions:
UDP-N-acetyl-alpha-D-galactosamine + polypeptide = Uridine 5'-diphosphate + N-acetyl-alpha-D-galactosaminyl-polypeptide (experimental data)
UDP-N-acetyl-D-galactosamine + Protein serine = UDP+Tn antigen (experimental data; R05907)

Pathways:
Mucin type O-glycan biosynthesis (map00512); protein glycosylation

Associated metabolites:
Calcium; Manganese; Uridine diphosphate-N-acetylgalactosamine; Uridine 5'-diphosphate; Lactosamine; UDP-N-acetyl-alpha-D-galactosamine

Gene Ontology:
Biological process: protein glycosylation
Cellular component: Golgi membrane; integral to membrane
Molecular function: polypeptide N-acetylgalactosaminyltransferase activity; metal ion binding

References:
PMID 15815621, PMID 15489334

Protein: Polypeptide N-acetylgalactosaminyltransferase-like 6 (gene GALNTL6, UniProt Q49A17, HMDBP07711, locus 4q34.1); also called GalNAc-T17, Polypeptide GalNAc transferase 17, Protein-UDP acetylgalactosaminyltransferase 17, Putative polypeptide N-acetylgalactosaminyltransferase 17, UDP-GalNAc:polypeptide N-acetylgalactosaminyltransferase 17, pp-GaNTase 17